Methyltransferase type 11 (Amir_4587, UniProt C6WLM7)

Organism: not recorded

Reactions catalysed
S-Adenosylmethionine + Nocardicin G <=> 5'-Methylthioadenosine + Isonocardicin C
Isonocardicin A + 5'-Methylthioadenosine <=> S-Adenosylmethionine + Nocardicin E